Reaction: an aggrecan cleavage product (MNXM15777) = aggrecan (MNXM7033) + H2O (WATER)
Not balanced or not checked.
Compounds:
- an aggrecan cleavage product (MNXM15777; metacycM:Aggrecan-Cleavage-products)
- aggrecan (MNXM7033; metacycM:Aggrecan)
- H2O (WATER; mnx:WATER), H2O, charge 0, SMILES [H]O[H]

The same reaction in each source database:
- ModelSEED: H2O + Aggrecan = Aggrecan-Cleavage-products

Names: ADAMTS-4 endopeptidase
EC numbers: 3.4.24.82 (ADAMTS-4 endopeptidase)
Source identifiers: ModelSEED rxn46281
MetaNetX MNXR186783
